Organism: Schizosaccharomyces pombe (strain 972 / ATCC 24843) (Fission yeast)

Sub-pathway: (R)-pantoate from 3-methyl-2-oxobutanoate
Step 1 of 2: Probable 3-methyl-2-oxobutanoate hydroxymethyltransferase, gene SPAC5H10.09c, UniProt Q09672, EC 2.1.2.11
  (6R)-5,10-methylene-5,6,7,8-tetrahydrofolate + 3-methyl-2-oxobutanoate + H2O = 2-dehydropantoate + (6S)-5,6,7,8-tetrahydrofolate [RHEA:11824]
Step 2 of 2: Probable 2-dehydropantoate 2-reductase, gene SPBPB2B2.09c, UniProt Q9HDU6, EC 1.1.1.169
  (R)-pantoate + NADP(+) = 2-dehydropantoate + NADPH + H(+) [RHEA:16233]

Sub-pathway: (R)-pantothenate from (R)-pantoate and beta-alanine
Step 1 of 1: Pantoate--beta-alanine ligase, gene pan6, UniProt Q09673, EC 6.3.2.1
  (R)-pantoate + beta-alanine + ATP = (R)-pantothenate + AMP + diphosphate + H(+) [RHEA:10912]

Pathway: (R)-pantothenate biosynthesis (cofactor biosynthesis) in Schizosaccharomyces pombe (strain 972 / ATCC 24843) (Fission yeast).
